Estradiol-17beta + H+ + Oxygen + NADPH <=> Estriol + NADP+ + H2O
KEGG reaction R03089

Equation:
Estradiol-17beta + H+ + Oxygen + NADPH <=> Estriol + NADP+ + H2O

Compounds:
H2O (C00001, H2O)
NADPH (C00005, C21H30N7O17P3)
NADP+ (C00006, C21H29N7O17P3)
Oxygen (C00007, O2)
H+ (C00080, H)
Estradiol-17beta (C00951, C18H24O2)
Estriol (C05141, C18H24O3)

Substrate-product pairs:
NADPH / NADP+ (RC00001)
Estradiol-17beta / Estriol (RC00661)

Pathways:
Steroid hormone biosynthesis (map00140)
Metabolic pathways (map01100)

Enzymes:
unspecific monooxygenase (EC 1.14.14.1)

Orthologs:
cytochrome P450 family 1 subfamily A1 (CYP1A1, K07408): human CYP1A1
